Organisms with evidence: Arabidopsis thaliana col, Solanum lycopersicum
Source: MetaCyc

Steps:
1. L-homoserine + ATP => H+ + O-phospho-L-homoserine + ADP (EC 2.7.1.39)
   enzyme: homoserine kinase [Arabidopsis thaliana], encoded by hsk (At2g17265); cofactors: K+, Mg2+; located in chloroplast
   enzyme: homoserine kinase [Escherichia coli], encoded by thrB (b0003); cofactors: K+, Mg2+; inhibited by L-cysteine (competitive), L-lysine (noncompetitive), L-homoserine, 2-aminobutanoate (competitive), 2-chloro-L-alanine (competitive), L-homocysteine (competitive), L-threonine (competitive); located in cytosol
   enzyme: homoserine kinase [Methanocaldococcus jannaschii], encoded by thrB (MJ1104); cofactors: Mg2+; inhibited by L-threonine (competitive)
   enzyme: homoserine kinase [Desulfovibrio vulgaris], encoded by thrB (B8DPL9)
2. L-cysteine + O-phospho-L-homoserine => L-cystathionine + phosphate (EC 2.5.1.48)
   enzyme: cystathionine γ-synthase [Arabidopsis thaliana], encoded by CGS1 (At3g01120); cofactors: pyridoxal 5'-phosphate; inhibited by D,L-propargylglycine (irreversible), L-methionine
3. L-cystathionine => 2-aminoprop-2-enoate + L-homocysteine (EC 4.4.1.8)
   enzyme: L-cystathione β-lyase, gene not recorded
4. 2-aminoprop-2-enoate => 2-iminopropanoate (spontaneous)
   enzyme: Cystine lyase CORI3 [Arabidopsis thaliana], encoded by CORI3 (At4g23600)
   enzyme: Cystathionine gamma-lyase [Homo sapiens], encoded by CTH (P32929)
   enzyme: Putative cystathionine beta-lyase [Saccharomyces cerevisiae], encoded by IRC7 (YFR055W); located in cytoplasm
   enzyme: Cystathionine beta-lyase [Saccharomyces cerevisiae], encoded by STR3 (YGL184C); located in peroxisomal membrane
   enzyme: Cysteine-S-conjugate beta-lyase [Corynebacterium striatum], encoded by metC (Q64HC5)
   enzyme: enzyme [Streptococcus anginosus], encoded by lcd (Q8L0M8)
   enzyme: Kynurenine--oxoglutarate transaminase 3 [Homo sapiens], encoded by CCBL2 (Q6YP21)
   enzyme: Kynurenine--oxoglutarate transaminase 1 [Homo sapiens], encoded by CCBL1 (Q16773)
   enzyme: Cystathionine beta-lyase, chloroplastic [Arabidopsis thaliana], encoded by CBL1 (At3g57050)
   enzyme: Cysteine synthase B [Escherichia coli], encoded by cysM (b2421); located in cytosol
   enzyme: Cysteine synthase A [Escherichia coli], encoded by cysK (b2414); located in cytosol
   enzyme: L-cysteate sulfo-lyase [Ruegeria pomeroyi], encoded by cuyA (SPOA0158)
   enzyme: L-cysteate sulfo-lyase [Roseovarius nubinhibens], encoded by cuyA (ISM_09626)
   enzyme: D-cysteine desulfhydrase [Escherichia coli], encoded by dcyD (b1919); located in cytosol
   enzyme: L-serine dehydratase/L-threonine deaminase [Homo sapiens], encoded by SDS (P20132)
   enzyme: Serine dehydratase-like [Homo sapiens], encoded by SDSL (Q96GA7)
   enzyme: L-threonine dehydratase catabolic TdcB [Escherichia coli], encoded by tdcB (b3117); located in cytosol
   enzyme: enzyme [Corynebacterium sp.], encoded by sdaA (Q8NQ09)
   enzyme: L-serine dehydratase TdcG [Escherichia coli], encoded by tdcG (b4471)
   enzyme: L-serine dehydratase 1 [Escherichia coli], encoded by sdaA (b1814); located in cytosol
   enzyme: L-serine dehydratase 2 [Escherichia coli], encoded by sdaB (b2797)
   enzyme: D-serine dehydratase [Escherichia coli], encoded by dsdA (b2366); located in cytosol
   enzyme: D-serine dehydratase [Gallus gallus], encoded by chDSD (A9CP13)
   enzyme: enzyme [Fusobacterium nucleatum], encoded by cdl (Q8L0X3)
   enzyme: Protein MalY [Escherichia coli], encoded by malY (b1622); located in cytosol
   enzyme: Cystathionine beta-lyase MetC [Escherichia coli], encoded by metC (b3008); located in cytosol
   enzyme: UPF0597 protein YhaM [Escherichia coli], encoded by cyuA (b4470); located in cytosol
   enzyme: Tryptophanase [Escherichia coli], encoded by tnaA (b3708); located in cytosol
5. 2-iminopropanoate + H2O => pyruvate + ammonium (EC 3.5.99.10; spontaneous)
   enzyme: 2-iminopropanoate deaminase [Salmonella enterica], encoded by ridA (STM4458)
6. 5-methyltetrahydropteroyl tri-L-glutamate + L-homocysteine => tetrahydropteroyl tri-L-glutamate + L-methionine (EC 2.1.1.14)
   enzyme: 5-methyltetrahydropteroyltriglutamate:homocysteine S-methyltransferase, gene not recorded (protein methionine synthase)
   enzyme: methionine synthase [Arabidopsis thaliana], encoded by AtMS2 (At3g03780); located in cytosol
   enzyme: cobalamin-independent homocysteine transmethylase [Escherichia coli], encoded by metE (b3829); cofactors: Zn2+; inhibited by EDTA, 5-methyl-tetrahydropteroyl-α-glutamylglutamate, pteroyl-γ-glutamyl-γ-glutamylglutamate (competitive), tetrahydropteroyl-α-glutamylglutamate (competitive); located in cytosol
   enzyme: cobalamin-independent homocysteine transmethylase [Bacillus subtilis], encoded by metE (BSU13180)
   enzyme: cobalamin-independent methionine synthase [Corynebacterium glutamicum], encoded by metE (Cgl1139)
   enzyme: homocysteine methyltransferase [Saccharomyces cerevisiae], encoded by met6 (YER091C)
   enzyme: methionine synthase, gene not recorded; inhibited by phosphate, EDTA
   enzyme: methionine synthase, gene not recorded
   enzyme: cobalamin-independent homocysteine transmethylase [Solanum tuberosum], encoded by StMS1
   enzyme: cobalamin-independent homocysteine transmethylase [Arabidopsis thaliana], encoded by AtMS1; located in cytosol
   enzyme: cobalamin-independent homocysteine transmethylase [Catharanthus roseus], encoded by metE; located in cytosol
   follows step 3

Genes (34): hsk, thrB, CGS1, CORI3, CTH, IRC7, STR3, metC, lcd, CCBL2, CCBL1, CBL1, cysM, cysK, cuyA, dcyD, SDS, SDSL, tdcB, sdaA, tdcG, sdaB, dsdA, chDSD, cdl, malY, cyuA, tnaA, ridA, AtMS2, metE, met6, StMS1, AtMS1

The pathway described above is: L-methionine biosynthesis II

Identifier: PWY-702
Synonyms: L-methionine biosynthesis via O-phospho-homoserine
Pathway class: L-methionine De Novo Biosynthesis
Part of: superpathway of L-lysine, L-threonine and L-methionine biosynthesis II
Expected taxonomic range: Embryophyta
Key reactions: homoserine kinase; cystathionine gamma-synthase
References: PMID 11788756, 10747987, 9531508, 9636232

Summary:
L-methionine (met) is an essential amino acid and is required for a number of important cellular functions, including the initiation of protein synthesis, the methylation of DNA, rRNA and xenobiotics, and the biosynthesis of cysteine, phospholipids and polyamines.

The nitrogen and carbon skeleton of methionine comes from homoserine, the sulfur atom from cysteine, and the methyl group from folate. Methionine biosynthesis in plants differs from that in microorganisms. O-phospho-homoserine, instead of O-succinyl-homoserine, is the intermediate converting homoserine to cystathionine. In addition, plants can utilize 5-methyltetrahydropteroyltriglutamate, S-methylmethionine, or S-adenosylmethionine as the methyl donors in converting homocysteine to methionine.
